Regulon: yybP-ykoY regulon
Species: Vibrio harveyi ATCC BAA-1116
Database: RegPrecise 3
Regulator family: RF00080
Regulog: yybP-ykoY - Vibrionales
Regulator type: RNA regulatory element
Size: 2 genes in 2 operons
Method: comparative genomics reconstruction; positions are relative to the first gene's start codon

Regulated operons:
- COG2119. Element: CGCTTGTCTTTGGGG... at -207 (score 55.5). Genes: COG2119 (VIBHAR_00451): hypothetical protein.
- ykoY. Element: TGATGGCGGCGTTTG... at -209 (score 43.3). Genes: ykoY (VIBHAR_05912): Integral membrane protein TerC.
